Participants:
- cob(II)inamide: CHEBI:141013; formula C48H72CoN11O8, charge 1; SMILES CC1=C2N3[C@H]([C@H](CC(N)=O)[C@@]2(C)CCC(=O)NC[C@@H](C)O)[C@]2(C)[N+]4=C(C(C)=C5[N+]6=C(C=C7[N+](=C1[C@@H](CCC(N)=O)C7(C)C)[Co-2]364)[C@@H](CCC(N)=O)[C@]5(C)CC(N)=O)[C@@H](CCC(N)=O)[C@]2(C)CC(N)=O
- apo-[corrinoid adenosyltransferase]: GENERIC:14743; reactive part an L-alpha amino acid residue (CHEBI:83228)
- cob(II)inamide-[corrinoid adenosyltransferase]: GENERIC:14966; reactive part an L-alpha amino acid residue (CHEBI:83228); reactive part cob(II)inamide (CHEBI:141013)
Reaction SMILES (left to right): [H][C@@]12[C@H](CC(N)=O)[C@@](C)(CCC(=O)NC[C@@H](C)O)/C3=C(\C)C4=[N+]5/C(=C\C6=[N+]7/C(=C(C)\C8=[N+](\[C@]1(C)[C@@](C)(CC(N)=O)[C@@H]8CCC(N)=O)[Co-2]57N32)[C@@](C)(CC(N)=O)[C@@H]6CCC(N)=O)C(C)(C)[C@@H]4CCC(N)=O.*N[C@@H](*)C(*)=O>>*N[C@@H](*)C(*)=O.[H][C@@]12[C@H](CC(N)=O)[C@@](C)(CCC(=O)NC[C@@H](C)O)/C3=C(\C)C4=[N+]5/C(=C\C6=[N+]7/C(=C(C)\C8=[N+](\[C@]1(C)[C@@](C)(CC(N)=O)[C@@H]8CCC(N)=O)[Co-2]57N32)[C@@](C)(CC(N)=O)[C@@H]6CCC(N)=O)C(C)(C)[C@@H]4CCC(N)=O
Status: approved, chemically balanced.

Literature: PMID:5946606, PMID:19933577, PMID:11148030, PMID:7860601, PMID:10894741, PMID:11408479

These participants make up RHEA:57688: cob(II)inamide + apo-[corrinoid adenosyltransferase] = cob(II)inamide-[corrinoid adenosyltransferase]
Cross-references: EcoCyc RXN-19342; MetaCyc RXN-19342
Comment: RHEA:57688 part of RHEA:14725 RHEA:57688 part of RHEA:66824
